Potential of functionalized dressing releasing flavonoids facilitates scar-free healing
The potential of functionalized dressing releasing flavonoids facilitates scar-free healing. Mengyuan Zhang, et al. Front Med (Lausanne). 2022;9:978120. PMC9573991, F2

Flavonoids promote scar-free regeneration by regulating signaling pathways. Flavonoids like icariin and epigallocatechin gallate (EGCG) limit fibroblast proliferation and motility by modifying transforming growth factor-1 (TGF-1) and so suppressing the PI3K/AKT signaling pathway. Apigenin drastically lowers focal adhesion kinase (FAK) activity and, as a result, changes the phosphorylation of extracellular signal-regulated kinase (Erk1/2). Catechin, by binding to Scr, reduces extracellular matrix deposition and enhances scar-free wound healing. FAK, Focal Adhesion Kinase; Src, Sarcoma gene; Erk, Extracellular regulatxory protein kinase; MAPK, Mitogen-activated Protein Kinase; Alk5, Activin receptor-like kinase 5; PI3K, Phosphatidylinositol 3-kinase; Akt, Protein kinase B.
